Curated chemical-gene interactions, Comparative Toxicogenomics Database
Organism: Rattus norvegicus

The compound results in decreased expression of mRNA:
- Lep, Pparg (PMID 16197920)

The compound results in increased expression of protein:
- Bax (PMID 16197920)

The compound results in increased activity of protein:
- Casp3 (PMID 16197920)

Effects on cell and tissue processes:
- the compound results in increased apoptotic process, in Adipocytes (PMID 16197920)

Compound: rhodostomin (MeSH C072026)
